MNXR163363: Acyl-CoA Oxidase

Reaction: (2E)-tetradecenoyl-CoA (MNXM1104173) + ubiquinol-10 (MNXM1108515) = tetradecanoyl-CoA (MNXM1104283) + ubiquinone-10 (MNXM1364539)
Mass and charge balanced.
Compounds:
- (2E)-tetradecenoyl-CoA (MNXM1104173; chebi:61405), C35H56N7O17P3S, charge -4, SMILES CCCCCCCCCCC/C=C/C(=O)SCCNC(=O)CCNC(=O)[C@H](O)C(C)(C)COP(=O)([O-])OP(=O)([O-])OC[C@H]1O[C@@H](N2C=NC3=C2N=CN=C3N)[C@H](O)[C@@H]1OP(=O)([O-])[O-]
- ubiquinol-10 (MNXM1108515; chebi:64183), C59H92O4, charge 0, SMILES COC1=C(O)C(C)=C(C/C=C(\C)CC/C=C(\C)CC/C=C(\C)CC/C=C(\C)CC/C=C(\C)CC/C=C(\C)CC/C=C(\C)CC/C=C(\C)CC/C=C(\C)CCC=C(C)C)C(O)=C1OC
- tetradecanoyl-CoA (MNXM1104283; chebi:57385), C35H58N7O17P3S, charge -4, SMILES CCCCCCCCCCCCCC(=O)SCCNC(=O)CCNC(=O)[C@H](O)C(C)(C)COP(=O)([O-])OP(=O)([O-])OC[C@H]1O[C@@H](N2C=NC3=C2N=CN=C3N)[C@H](O)[C@@H]1OP(=O)([O-])[O-]
- ubiquinone-10 (MNXM1364539; chebi:46245), C59H90O4, charge 0, SMILES COC1=C(OC)C(=O)C(C/C=C(\C)CC/C=C(\C)CC/C=C(\C)CC/C=C(\C)CC/C=C(\C)CC/C=C(\C)CC/C=C(\C)CC/C=C(\C)CC/C=C(\C)CCC=C(C)C)=C(C)C1=O

The same reaction in each source database:
- BiGG r1449 (Acyl-CoA Oxidase): Ubiquinol-10 + (2E)-Tetradecenoyl Coenzyme A = Ubiquinone-10 + Tetradecanoyl-CoA (n-C14:0CoA)
- VMH r1449: ubiquinone-10 + Tetradecanoyl-CoA (n-C14:0CoA) => Ubiquinol-10 + trans-tetradec-2-enoyl-CoA(4-)
